Organism: Pseudomonas aeruginosa PAO1
Location: Cytoplasmic
General function: metabolic process
Specific function: catalytic activity

Protein: probable AMP-binding enzyme (PA3860)